(2R,3S)-2-octyl-3-hydroxydodecanoate (cpd32306) in ModelSEED biochemistry

formula C20H39O3, charge -1, mass 327.526; SMILES CCCCCCCCC[C@H](O)[C@@H](CCCCCCCC)C(=O)[O-]; InChIKey SYPCTBMHEYNMIU-MOPGFXCFSA-M

MetaCyc CPD-19863

Consumed in:
- NADP + (2R,3S)-2-octyl-3-hydroxydodecanoate <=> NADPH + H+ + (2R)-2-octyl-3-oxododecanoate (rxn41552)
- ATP + (2R,3S)-2-octyl-3-hydroxydodecanoate <=> PPi + AMP + 4-nonyl-3-octyl-oxetan-2-one (rxn47898)